Pathway: polypeptide chain elongation
Organism: Shigella flexneri serotype 5b (strain 8401)

Class: Protein biosynthesis

Member: Elongation factor P, gene efp (SFV_4305), UniProt Q0SXD0
  Location: Cytoplasm
  Function: Involved in peptide bond synthesis. Alleviates ribosome stalling that occurs when 3 or more consecutive Pro residues or the sequence PPG is present in a protein, possibly by augmenting the peptidyl transferase activity of the ribosome. Modification of Lys-34 is required for alleviation.
  Evidence for the pathway: by sequence model
Member: Elongation factor protein EfpL, gene efpL (SFV_2249), UniProt Q0T2V0
  Location: Cytoplasm
  Function: Involved in peptide bond synthesis. Alleviates ribosome stalling at di-proline-containing sequences; in rare cases stalled nascent peptides lacking di-Pro can also be rescued.
  Evidence for the pathway: by sequence model
